MIBiG BGC0003191: Fusadapamide A, Fusadapamide B, Fusadapamide C

Organism: Fusarium poae (NCBI taxon 36050)
Biosynthetic class: NRPS
Locus: CM100258, positions 413178-441129. Evidence linking the locus to the compound: Knock-out studies [doi:10.1021/acs.jnatprod.5c01104]
Annotation: completeness complete, quality questionable.

Compounds
- Fusadapamide A: C19H36N4O5, 400.2700 Da; SMILES OC([C@H]([C@H](CC)C)NC([C@H](C(C)C)N(C)C([C@@H](N(C)C)CNC(C)=O)=O)=O)=O; structure evidence: NMR [doi:10.1021/acs.jnatprod.5c01104]
- Fusadapamide B: C19H36N4O5, 400.2686 Da; SMILES OC([C@H](CC(C)C)NC([C@H](C(C)C)N(C)C([C@@H](N(C)C)CNC(C)=O)=O)=O)=O; structure evidence: NMR [doi:10.1021/acs.jnatprod.5c01104]
- Fusadapamide C: C18H34N4O5, 386.2529 Da; SMILES OC([C@H](C(C)C)NC([C@H](C(C)C)N(C)C([C@@H](N(C)C)CNC(C)=O)=O)=O)=O; structure evidence: NMR [doi:10.1021/acs.jnatprod.5c01104]

Annotated genes
- fda1 (KAL3587405.1): nonribosomal peptide synthetase fda1
- fda2 (KAL3587406.1): major facilitator transporter fda2
- fda3 (KAL3587407.1): FAD-dependent oxidoreductase
- fda4 (KAL3587408.1): cysteine synthase fda4
- fda5 (KAL3587409.1): N-acetyl transferase

References: doi:10.1021/acs.jnatprod.5c01104